Type: protein
Organism: Homo sapiens

Targets:
1. [this protein] up-regulates the activity of CTBP1 by binding. PMID 17379597
2. [this protein] up-regulates the activity of HDAC4 by binding. PMID 17379597
3. [this protein] up-regulates the activity of HDAC5 by binding. PMID 17379597
4. [this protein] up-regulates the activity of HDAC7 by binding. PMID 17379597

Regulator: BCORL1
Identifier: Q5H9F3
Protein name: BCL-6 corepressor-like protein 1